L-valine biosynthesis in Laribacter hongkongensis (strain HLHK9)

Class: Amino-acid biosynthesis

Sub-pathway: L-valine from pyruvate
Step 2 of 4: Ketol-acid reductoisomerase (NADP(+)), gene ilvC (LHK_00158), UniProt C1DA41, EC 1.1.1.86
  (2R)-2,3-dihydroxy-3-methylbutanoate + NADP(+) = (2S)-2-acetolactate + NADPH + H(+) [RHEA:22068]
  (2R,3R)-2,3-dihydroxy-3-methylpentanoate + NADP(+) = (S)-2-ethyl-2-hydroxy-3-oxobutanoate + NADPH + H(+) [RHEA:13493]
  Cofactors: Mg(2+)
  Function: Involved in the biosynthesis of branched-chain amino acids (BCAA). Catalyzes an alkyl-migration followed by a ketol-acid reduction of (S)-2-acetolactate (S2AL) to yield (R)-2,3-dihydroxy-isovalerate. In the isomerase reaction, S2AL is rearranged via a Mg-dependent methyl migration to produce 3-hydroxy-3-methyl-2-ketobutyrate (HMKB). In the reductase reaction, this 2-ketoacid undergoes a metal-dependent reduction by NADPH to yield (R)-2,3-dihydroxy-isovalerate.
  Evidence for the pathway: by sequence model
